Pathway figure: Interaction between ferroptosis and lipid metabolism in cancer
Paper: The interaction between ferroptosis and lipid metabolism in cancer. Dingshan Li, et al. Signal Transduct Target Ther. 2020;5:108. PMC7327075, F1
Possible Homo sapiens genes, matched automatically to the figure's text: ADA, GLS2, LPO, LPCAT3, GPX4, GC, GSS, ACSL4, SLC1A5, SLC7A11, SLC3A2
Possible Mus musculus genes, matched automatically to the figure's text: Ada, Gls2, Lpo, Lpcat3, Gpx4, Gc, Gss, Acsl4, Slc1a5, Slc7a11, Slc3a2

Caption: The excessive production and failure of elimination of LPO are key causes of ferroptosis. The pathways of eliminating LPO includes system /GSH/GPX4 axis and NADPH/FSP1/CoQ10 axis. The cystine ingested by system is catalyzed to GSH by γ-GCS and GSS. GPX4 converts GSH to GSSH to reduce LPO and inhibit ferroptosis. FSP1 catalyzes CoQ10 to ubiquinol by NADPH, which acts as a lipophilic radical scavenger that reduces LPO. The PUFA-OOH is the main source of LPO. Main peroxidation target PUFAs are AA/AdA mainly present in the endoplasmic reticulum compartment. After catalyzed by ACSL4, LPCAT3, and 15-LOX, AA/AdA is converted to PE-AA-OOH/PE-AdA-OOH to promote ferroptosis. The Fenton reaction mediated by Fe2+ produces a large number of HO• to promote the peroxidation of PUFA. P53 transcriptionally inhibits SLC7A11, leading to the production of 12-LOX-mediated PUFU-OOH upon ROS stress. In addition, transsulfuration pathway, MVA pathway and glutaminolysis also participate in the regulation of ferroptosis
